Pathway figure: Synthetic biology of microbes synthesizing polyhydroxyalkanoates (PHA)
Paper: Synthetic biology of microbes synthesizing polyhydroxyalkanoates (PHA). Guo-Qiang Chen, et al. Synth Syst Biotechnol. 2016 Dec;1(4):236-242. PMC5625728, F2
Candidate Homo sapiens genes, from OCR of the figure and alias matching: KRT7, TAL1, SCLY, LBR, FH, CLEC4D, PHB1

Caption: PHA diversity is generated by engineering the three basic synthesis pathways including the acetoacetyl-CoA pathway (pathway I), in situ fatty acid synthesis (pathway II), and/or beta-oxidation cycles (pathway III), as well as PHA synthase specificity , .
